One subsystem of Kulyashov2020 - Genome-Scale Metabolic Model for Geobacillus icigianus (BioModels BIOMD0000001091), a genome-scale metabolic model of Geobacillus icigianus: 8 reactions and 8 genes.
The model assigns no subsystems; reactions are grouped by the KEGG pathway of their KEGG reaction, so a group may be only a fragment of its pathway.

1. 3-Oxopropanoate:NAD+ oxidoreductase (decarboxylating, CoA-acetylating), EC 1.2.1.18, 1.2.1.27
   CoA + 3-Oxopropanoate + NAD <-> Acetyl-CoA + CO2 + NADH  (cytosol)
   Genes: EP10_06265 or KFX34732.1
   Rhea 22995, 22993; KEGG R00705; MetaNetX MNXR101665

2. 1D-myo-Inositol 1-phosphate phosphohydrolase, EC 3.1.3.25
   H2O + Inositol 1-phosphate -> L-Inositol + Phosphate  (cytosol)
   Genes: EP10_14355
   Rhea 27671, 27673; KEGG R01185; MetaNetX MNXR101570

3. myo-Inositol:NAD+ 2-oxidoreductase, EC 1.1.1.18
   L-Inositol + NAD <-> 2-Inosose + H+ + NADH  (cytosol)
   Genes: EP10_03990
   Rhea 16952; KEGG R01183; MetaNetX MNXR100842

4. D-glyceraldehyde-3-phosphate aldose-ketose-isomerase, EC 5.3.1.1
   Glyceraldehyde3-phosphate <-> Glycerone-phosphate  (cytosol)
   Genes: EP10_12950 and KFX32302.1
   Rhea 18588; KEGG R01015; MetaNetX MNXR104918

5. 1D-myo-Inositol 3-phosphate phosphohydrolase, EC 3.1.3.25
   H2O + Inositol 3-phosphate -> L-Inositol + Phosphate  (cytosol)
   Genes: EP10_14355
   Rhea 30740, 30742; KEGG R01187; MetaNetX MNXR101574

6. 1D-myo-Inositol 4-phosphate phosphohydrolase, EC 3.1.3.25
   H2O + Inositol 4-phosphate -> L-Inositol + Phosphate  (cytosol)
   Genes: EP10_14355
   Rhea 30738, 30736; KEGG R01186; MetaNetX MNXR101579

7. 3D-(3,5/4)-Trihydroxycyclohexane-1,2-dione acylhydrolase (decyclizing), EC 3.7.1.-, 3.7.1.22
   DKDI + H2O -> 5-Deoxy glucuronic acid + H+  (cytosol)
   Genes: EP10_11175
   Rhea 25837, 25839; KEGG R08603; MetaNetX MNXR139624

8. ATP:1-phosphatidyl-1D-myo-inositol-4-phosphate 5-phosphotransferase, EC 2.7.1.68
   ATP + Phosphatidylinositol 4-phosphate <-> ADP + Phosphatidylinositol-4,5-bisphosphate  (cytosol)
   Genes: KFX34813.1
   Rhea 14428; KEGG R03469; MetaNetX MNXR102789, MNXR135231

Subsystem: Inositol phosphate metabolism